Landscape of Gut-Liver-Kidney Axis-Mediated Amino Acid Metabolic Disorders in Diabetic Kidney Disease
Gut microbiota-liver-kidney axis in diabetic kidney disease: mechanistic insights into amino acid metabolism and nutritional intervention strategies targeting natural bioactive compounds. Li-ya Sun, et al. Front Nutr. 2026 Apr 28;13(NA). PMC13160872, F4

Landscape of Gut-Liver-Kidney Axis-Mediated Amino Acid Metabolic Disorders in Diabetic Kidney Disease. The figure illustrates the distinct pathophysiological trajectories of three major amino acid groups—Aromatic (AAA), Branched-chain (BCAA), and Sulfur-containing (SAA) amino acids—as they traverse the gut, liver, and kidney, culminating in progressive renal decline. Left panel (AAA): dietary Trp, Tyr, and Phe are fermented by gut bacteria (e.g., Clostridium) into precursors like Indole. In the liver, these are conjugated by SULT1A1 into protein-bound uremic toxins (IS, pCS), which are poorly cleared by dialysis. Upon entering proximal tubular cells via OAT1/3, they activate the Aryl Hydrocarbon Receptor (AhR), triggering mitochondrial injury and ROS production. Middle panel (BCAA): illustrates the “BCAA Paradox” where circulating levels are elevated despite reduced microbial synthesis. Excess BCAAs bypass hepatic processing and hyperactivate mTORC1 in podocytes, inhibiting autophagy and inducing insulin resistance and cellular injury. Right panel (SAA): depicts the dual nature of sulfur metabolism. While Homocysteine drives endothelial dysfunction, microbial-derived H2S (via Desulfovibrio) offers protective effects by activating the Nrf2 antioxidant pathway. Bottom panel: the convergence of these pathways leads to progressive renal function decline (proteinuria, fibrosis). The resulting accumulation of urea feeds back into the gut, increasing pH and exacerbating dysbiosis (The Vicious Cycle)

Possible Homo sapiens genes, matched automatically to the figure's text: HEY, CS, MTOR, EGFR
